rsgA
Escherichia coli K-12 MG1655, RegulonDB 14.5

Location: 4390457-4391509, reverse strand
Promoter sequences: the transcription start is the capital letter

Genes in order:
1. rsgA (b4161): ribosome small subunit-dependent GTPase A

Transcription units:
- rsgA; repressed by GlaR. Weak evidence.
